ATP5A1: innate immunity interactions
Curated in InnateDB. Organism: Homo sapiens.

ADRB2 interacts with ATP5A1 (physical association). affinity chromatography technology, epithelial cell, embryonic kidney cell line, PMID 23798571
ATP5A1 interacts with ATP5B (physical association). two hybrid, PMID 25416956
ATP5A1 interacts with CDK2 (physical association). coimmunoprecipitation, embryonic stem cell line, PMID 21319273; affinity chromatography technology, PMID 21319273
ATP5A1 interacts with UBB (physical association). deubiquitinase assay, T cell, T-lymphocyte cell line, PMID 24816145
ATP5A1 interacts with YWHAE (physical association). anti tag coimmunoprecipitation, epithelial cell, embryonic kidney cell line, PMID 20462248; affinity chromatography technology, PMID 20462248
ISG15 physically interacts with ATP5A1 (physical interaction). coimmunoprecipitation, epithelial cell, cervical cancer cell line, PMID 16009940